MNXR174181: ATP:1-phosphatidyl-1D-myo-inositol-5-phosphate 4-phosphotransferase

Reaction: H(+) (MNXM1) + ADP (MNXM40333) + PHOSPHATIDYL-MYO-INOSITOL-45-BISPHOSPHA (MNXM600107) = ATP (MNXM3) + 1-PHOSPHATIDYL-1D-MYO-INOSITOL-5-PHOSPHA (MNXM453138)
Mass and charge balanced.
Compounds:
- H(+) (MNXM1; mnx:PROTON), H, charge 1, SMILES [H+]
- ADP (MNXM40333; chebi:456216), C10H12N5O10P2, charge -3, SMILES NC1=NC=NC2=C1N=CN2[C@@H]1O[C@H](COP(=O)([O-])OP(=O)([O-])[O-])[C@@H](O)[C@H]1O
- PHOSPHATIDYL-MYO-INOSITOL-45-BISPHOSPHA (MNXM600107; seedM:cpd27788), C11H14O19P3*2, charge -5, SMILES [*]C(=O)OC[C@H](COP(=O)([O-])O[C@@H]1[C@H](O)[C@H](O)[C@@H](OP(=O)([O-])[O-])[C@H](OP(=O)([O-])[O-])[C@H]1O)OC([*])=O
- ATP (MNXM3; chebi:30616), C10H12N5O13P3, charge -4, SMILES NC1=NC=NC2=C1N=CN2[C@@H]1O[C@H](COP(=O)([O-])OP(=O)([O-])OP(=O)([O-])[O-])[C@@H](O)[C@H]1O
- 1-PHOSPHATIDYL-1D-MYO-INOSITOL-5-PHOSPHA (MNXM453138; seedM:cpd21784), C11H15O16P2*2, charge -3, SMILES [*]C(=O)OC[C@H](COP(=O)([O-])O[C@H]1[C@H](O)[C@@H](OP(=O)([O-])[O-])[C@H](O)[C@@H](O)[C@H]1O)OC([*])=O
EC numbers: 2.7.1.149 (1-phosphatidylinositol-5-phosphate 4-kinase)

The same reaction in each source database:
- ModelSEED rxn17666 (ATP:1-phosphatidyl-1D-myo-inositol-5-phosphate 4-phosphotransferase; 1-phosphatidylinositol-5-phosphate 4-kinase; 2.7.1.149-RXN.c; type II PIP kinase): ATP + 1-PHOSPHATIDYL-1D-MYO-INOSITOL-5-PHOSPHA = ADP + H+ + PHOSPHATIDYL-MYO-INOSITOL-45-BISPHOSPHA
- ModelSEED rxn17667 (ATP:1-phosphatidyl-1D-myo-inositol-5-phosphate 4-phosphotransferase; 1-phosphatidylinositol-5-phosphate 4-kinase; 2.7.1.149-RXN.e; type II PIP kinase): ATP + 1-PHOSPHATIDYL-1D-MYO-INOSITOL-5-PHOSPHA = ADP + H+ + PHOSPHATIDYL-MYO-INOSITOL-45-BISPHOSPHA
